Reduced, Meiotic prophase I/metaphase I transition, oocyte
Key event 694, AOP-Wiki

Level of organisation: Cellular
Cell type: oogonial cell
Component: process G2/MI transition of meiotic cell cycle (GO:0008315), action decreased
Upstream events: Increased, cyclic adenosine monophosphate
Downstream events: Reduced, Reproductive Success

Part of:
- Cyclooxygenase inhibition leading to reproductive dysfunction via interference with meiotic prophase I /metaphase I transition (AOP 102, as key event)